ATF7: pathway-derived functional interactions
Reactome functional interaction network. Organism: Homo sapiens.

ATF7 acts on and is inhibited (-) by [activation, inhibition] RB1.
ATF7 is acted on by [expression control] BRCA1.